Type: small molecule
Organism: Homo sapiens

Targets:
- [this small molecule] up-regulates the quantity of 17alpha-hydroxyprogesterone (small molecule) as its precursor. PMID 2139411
- [this small molecule] up-regulates the quantity of dehydroepiandrosterone (chemical) as its precursor. PMID 17192295

Regulator: 17alpha-hydroxypregnenolone
Identifier: CHEBI:28750